Automatic matches of the figure's words to Homo sapiens gene names (unchecked): TTR, CLU, HSPA5, MAPT, ERN1, EIF2AK3, ATF6, EIF2S1, MAP1LC3B2, GSK3B, VV, CSTB, CTSB, IL1B, BECN1, NLRP3

Caption: ER stress and autophagy in AD. Both mPSEN1 (mutant PSEN1) and Aβ induce calcium-dependent ER stress, resulting in astrogliosis and neuronal injury. Loss of BECN1 not only contributes to neuronal damage but also debilitates the phagocytic function and induces inflammatory responses in microglia. Interestingly, mPSEN1 renders neurons vulnerable to ER stress by suppressing major UPR mediators while MAPT protein enhances its phosphorylation through activation of UPR mediators, especially EIF2AK3. The EIF2AK3-dependent autophagy pathway is crucial for degradation of Aβ, and autophagic activities can be also enhanced by genetic deletion of CSTB/cystatin B or treatment with temsirolimus. However, autophagy mediated by EIF2AK3 signaling also activates GSK3B by removing its inactive form resulting in subsequent phosphorylation and aggregation of MAPT protein. Moreover, ATPase inhibitors for HSPA/DNAJ complexes and HSP90 multi-component complexes facilitate the triage of MAPT toward the ERAD pathway. CLU and TTR are able to bind to aggregated proteins to prevent their aggregation.
Paper: Interplay of endoplasmic reticulum stress and autophagy in neurodegenerative disorders. Yu Cai, et al. Autophagy. 2016 Feb;12(2):225-244. PMC4835965, F4
Pathway figure: ER stress and autophagy in AD
